Reactions and enzymes of one metabolic pathway
-  (EC 6.3.2): anthranilate + L-tryptophan + ATP = asperlicin C + AMP + diphosphate + H2O + H+
   note: natural substrates
   ids: MetaCyc RXN-15797
-  (EC 6.3.2): anthranilate + L-tryptophan + ATP = asperlicin D + AMP + diphosphate + H2O + H+
   note: natural substrates
   ids: MetaCyc RXN-15798
- asperlicin C monooxygenase (EC 1.14.13.216): asperlicin C + NADPH + H+ + O2 = asperlicin E + NADP+ + H2O
   note: natural substrates
   ids: MetaCyc RXN-15799; BRENDA BR51576
- asperlicin C monooxygenase (EC 1.14.13.216): asperlicin C + NADH + H+ + O2 = asperlicin E + NAD+ + H2O
   note: natural substrates
   ids: MetaCyc RXN-15799_WOP; BRENDA BR51576_WOP
Gene names in square brackets are Swiss-Prot proteins with that EC number.

Pathway: asperlicin E biosynthesis (MetaCyc pathway; reactions matched in BKMS-react)